Reaction: CTP + 2,3-bis-O-(phytanyl)-sn-glycerol 1-phosphate + H(+) = diphosphate + CDP-2,3-bis-O-(phytanyl)-sn-glycerol
Mass and charge balanced.

The same reaction in each source database:
- MetaCyc: 2,3-bis-O-phytanyl-sn-glycerol 1-phosphate + CTP + H+ => CDP-2,3-bis-O-phytanyl-sn-glycerol + diphosphate
- ModelSEED: CTP + 2,3-Bis-(O-phytanyl)-sn-glycerol 1-phosphate = PPi + CDP-2,3-bis-O-(phytanyl)-sn-glycerol

Names: CDP-2,3-bis-(O-geranylgeranyl)-sn-glycerol synthase
EC numbers: 2.7.7.67 (CDP-2,3-bis-(O-geranylgeranyl)-sn-glycerol synthase)
Source identifiers: MetaCyc RXN-14400, ModelSEED rxn44084
MetaNetX MNXR118669
